Reaction: alpha-aminobutyric acid + Keto-Acid = 2-oxobutanoate + L-methionine
Not balanced or not checked.
Compounds:
- alpha-aminobutyric acid (MNXM15850; chebi:35621), C4H9NO2, charge 0, SMILES CCC(N)C(=O)O
- Keto-Acid (MNXM162544; seedM:cpd29316)
- 2-oxobutanoate (MNXM159; chebi:16763), C4H5O3, charge -1, SMILES CCC(=O)C(=O)[O-]
- L-methionine (MNXM738804; chebi:57844), C5H11NO2S, charge 0, SMILES CSCC[C@H]([NH3+])C(=O)[O-]

The same reaction in each source database:
- SABIO-RK: 2-Oxobutyrate + Methionine = Aminobutyrate + Ketoacid

Names: kynurenine--oxoglutarate transaminase
EC numbers: 2.6.1.7 (kynurenine--oxoglutarate transaminase)
Source identifiers: SABIO-RK 7008
MetaNetX MNXR133122
